EC 3.4.22.36: caspase-1 (BRENDA) (part 2 of 5)
Reaction: Strict requirement for an Asp residue at position P1 and has a preferred cleavage sequence of Tyr-Val-Ala-Asp-/-

Thalappilly, S.; Sadasivam, S.; Radha, V.; Swarup, G. Involvement of caspase 1 and its activator Ipaf upstream of mitochondrial events in apoptosis (2006), FEBS J., 273, 2766-2778.
Organisms: Homo sapiens
Natural substrates and products: caspase 1 activated by protease-activating factor acts upstream of mitochondria to cause release of proteins that are known to mediate apoptosis
Activators (+): protease-activating factor (activates caspase 1 in p53-dependent apoptosis)
Source tissue: MCF-7 cell

Raupach, B.; Peuschel, S.K.; Monack, D.M.; Zychlinsky, A. Caspase-1-mediated activation of interleukin-1beta (IL-1beta) and IL-18 contributes to innate immune defenses against Salmonella enterica serovar typhimurium infection (2006), Infect. Immun., 74, 4922-4926.
Organisms: Mus musculus
Natural substrates and products: interleukin-18 + H2O -> ? (caspase-1 is required for control of oral infection with wild-type Salmonella in mice, as well as for resistance to septic shock following systemic challenge with live attenuated Salmonella enterica serovar typhimurium. Furthermore host defense against Salmonella enterica serovar typhimurium requires both caspase-1 substrates IL-1beta and IL-18); interleukin-1beta + H2O -> ? (caspase-1 is required for control of oral infection with wild-type Salmonella in mice, as well as for resistance to septic shock following systemic challenge with live attenuated Salmonella enterica serovar typhimurium. Furthermore host defense against Salmonella enterica serovar typhimurium requires both caspase-1 substrates IL-1beta and IL-18)
Substrates and products: pre-interleukin-18 + H2O -> interleukin-18 + ?; pre-interleukin-1beta + H2O -> interleukin-1beta + ?
Names used: CASP-1

Cordoba-Rodriguez, R.; Fang, H.; Lankford, C.S.; Frucht, D.M. Anthrax lethal toxin rapidly activates caspase-1/ICE and induces extracellular release of interleukin (IL)-1beta and IL-18 (2004), J. Biol. Chem., 279, 20563-20566.
Organisms: Mus musculus
Substrates and products: pre-interleukin-18 + H2O -> interleukin-18 + ?; pre-interleukin-1beta + H2O -> interleukin-1beta + ?
Activators (+): anthrax lethal toxin (rapidly activates caspase-1/interleukin-1beta-converting enzyme and induces extracellular release of interleukin-1beta and interleukin-18)
Source tissue: J-774A.1 cell; RAW-264.7 cell

Miao, E.A.; Alpuche-Aranda, C.M.; Dors, M.; Clark, A.E.; Bader, M.W.; Miller, S.I.; Aderem, A. Cytoplasmic flagellin activates caspase-1 and secretion of interleukin 1beta via Ipaf (2006), Nat. Immunol., 7, 569-575.
Organisms: Mus musculus
Activators (+): protease activating factor (i.e. Ipaf. Cytoplasmic flagellin activates caspase-1 and secretion of interleukin 1beta via Ipaf)
Source tissue: macrophage (bone-marrow derived)

Sarkar, A.; Hall, M.W.; Exline, M.; Hart, J.; Knatz, N.; Gatson, N.T.; Wewers, M.D. Caspase-1 regulates Escherichia coli sepsis and splenic B cell apoptosis independently of interleukin-1beta and interleukin-18 (2006), Am. J. Respir. Crit. Care Med., 174, 1003-1010.
Organisms: Mus musculus
Natural substrates and products: caspase-1 is important in the host response to sepsis at least in part via its ability to regulate sepsis-induced splenic cell apoptosis

Wang, Y.; O'Neil, S.V.; Wos, J.A.; Oppong, K.A.; Laufersweiler, M.C.; Soper, D.L.; Ellis, C.D.; Baize, M.W.; Fancher, A.N.; Lu, W.; Suchanek, M.K.; Wang, R.L.; Schwecke, W.P.; Cruze, C.A.; Buchalova, M.; Belkin, M.; De, B.; Demuth, T.P. Synthesis and evaluation of unsaturated caprolactams as interleukin-1beta converting enzyme (ICE) inhibitors (2007), Bioorg. Med. Chem., 15, 1311-1322.
Organisms: Homo sapiens, Rattus norvegicus
Inhibitors (-): (3S)-3-[([(1S,9S)-9-[(isoquinolin-1-ylcarbonyl)amino]-6,10-dioxooctahydro-6H-pyridazino[1,2-a][1,2]diazepin-1-yl]carbonyl)amino]-4-oxobutanoic acid [Homo sapiens]; (3S)-3-[([(3S,6S,9aR)-6-[(isoquinolin-1-ylcarbonyl)amino]-5-oxo-2,3,5,6,9,9a-hexahydro-1H-pyrrolo[1,2-a]azepin-3-yl]carbonyl)amino]-4-oxobutanoic acid [Homo sapiens]; (3S)-3-[([(4S,7S,10aS)-7-[(isoquinolin-1-ylcarbonyl)amino]-6-oxo-3,4,6,7,10,10a-hexahydro-1H-[1,4]oxazino[4,3-a]azepin-4-yl]carbonyl)amino]-4-oxobutanoic acid [Homo sapiens]; 2,5-dichloro-N-[(3S)-1-(2-[[(3S)-2-hydroxy-5-oxotetrahydrofuran-3-yl]amino]-2-oxoethyl)-2-oxo-2,3,4,7-tetrahydro-1H-azepin-3-yl]benzamide [Homo sapiens]; 3-chloro-N-[(3S)-1-(2-[[(3S)-2-hydroxy-5-oxotetrahydrofuran-3-yl]amino]-2-oxoethyl)-2-oxo-2,3,4,7-tetrahydro-1H-azepin-3-yl]benzamide [Homo sapiens]; N-((S,Z)-1-((R)-1-((3S)-2-hydroxy-5-oxo-tetrahydrofuran-3-ylamino)-1-oxopropan-2-yl)-2-oxo-2,3,4,7-tetrahydro-1H-azepin-3-yl)-2-naphthamide [Homo sapiens]; N-((S,Z)-1-((S)-1-((3S)-2-ethoxy-5-oxo-tetrahydrofuran-3-ylamino)-1-oxopropan-2-yl)-2-oxo-2,3,4,7-tetrahydro-1H-azepin-3-yl)-2-naphthamide (good oral bioavailability (more than 50%) when administered as prodrug) [Rattus norvegicus]; N-((S,Z)-1-((S)-1-((3S)-2-hydroxy-5-oxo-tetrahydrofuran-3-ylamino)-1-oxopropan-2-yl)-2-oxo-2,3,4,7-tetrahydro-1H-azepin-3-yl)-2-naphthamide [Homo sapiens]; N-((S,Z)-1-(2-((3S)-2-ethoxy-5-oxo-tetrahydrofuran-3-ylamino)-2-oxoethyl)-2-oxo-2,3,4,7-tetrahydro-1H-azepin-3-yl)-2-naphthamide (good oral bioavailability (more than 50%) when administered as prodrug) [Rattus norvegicus]; N-[(3S)-1-(2-[[(3S)-2-hydroxy-5-oxotetrahydrofuran-3-yl]amino]-2-oxoethyl)-2-oxo-2,3,4,7-tetrahydro-1H-azepin-3-yl]-1-benzothiophene-2-carboxamide [Homo sapiens]; N-[(3S)-1-(2-[[(3S)-2-hydroxy-5-oxotetrahydrofuran-3-yl]amino]-2-oxoethyl)-2-oxo-2,3,4,7-tetrahydro-1H-azepin-3-yl]-3-(trifluoromethyl)benzamide [Homo sapiens]; N-[(3S)-1-(2-[[(3S)-2-hydroxy-5-oxotetrahydrofuran-3-yl]amino]-2-oxoethyl)-2-oxo-2,3,4,7-tetrahydro-1H-azepin-3-yl]-3-methoxybenzamide [Homo sapiens]; N-[(3S)-1-(2-[[(3S)-2-hydroxy-5-oxotetrahydrofuran-3-yl]amino]-2-oxoethyl)-2-oxo-2,3,4,7-tetrahydro-1H-azepin-3-yl]benzamide [Homo sapiens]; N-[(3S)-1-(2-[[(3S)-2-hydroxy-5-oxotetrahydrofuran-3-yl]amino]-2-oxoethyl)-2-oxo-2,3,4,7-tetrahydro-1H-azepin-3-yl]isoquinoline-1-carboxamide [Homo sapiens]; N-[(3S)-1-(2-[[(3S)-2-hydroxy-5-oxotetrahydrofuran-3-yl]amino]-2-oxoethyl)-2-oxo-2,3,4,7-tetrahydro-1H-azepin-3-yl]naphthalene-2-carboxamide [Homo sapiens]; N-[(3S)-1-(2-[[(3S)-2-hydroxy-5-oxotetrahydrofuran-3-yl]amino]-2-oxoethyl)-2-oxo-6-[[(phenylcarbonyl)amino]methyl]-2,3,4,7-tetrahydro-1H-azepin-3-yl]naphthalene-2-carboxamide [Homo sapiens]; N-[(3S)-1-(2-[[(3S)-2-hydroxy-5-oxotetrahydrofuran-3-yl]amino]-2-oxoethyl)-2-oxo-6-[[(phenylsulfonyl)amino]methyl]-2,3,4,7-tetrahydro-1H-azepin-3-yl]naphthalene-2-carboxamide [Homo sapiens]; N-[(3S)-1-(2-[[(3S)-2-hydroxy-5-oxotetrahydrofuran-3-yl]amino]-2-oxoethyl)-6-([[(2-methoxyphenyl)carbonyl]amino]methyl)-2-oxo-2,3,4,7-tetrahydro-1H-azepin-3-yl]naphthalene-2-carboxamide [Homo sapiens]; N-[(3S)-1-(2-[[(3S)-2-hydroxy-5-oxotetrahydrofuran-3-yl]amino]-2-oxoethyl)-6-([[(3-methoxyphenyl)carbonyl]amino]methyl)-2-oxo-2,3,4,7-tetrahydro-1H-azepin-3-yl]naphthalene-2-carboxamide [Homo sapiens]; N-[(3S)-1-(2-[[(3S)-2-hydroxy-5-oxotetrahydrofuran-3-yl]amino]-2-oxoethyl)-6-([[(4-methoxyphenyl)carbonyl]amino]methyl)-2-oxo-2,3,4,7-tetrahydro-1H-azepin-3-yl]naphthalene-2-carboxamide [Homo sapiens]; N-[(3S)-1-(2-[[(3S)-2-hydroxy-5-oxotetrahydrofuran-3-yl]amino]-2-oxoethyl)-6-methyl-2-oxo-2,3,4,7-tetrahydro-1H-azepin-3-yl]naphthalene-2-carboxamide [Homo sapiens]; N-[(3S)-6-(hydroxymethyl)-1-(2-[[(3S)-2-hydroxy-5-oxotetrahydrofuran-3-yl]amino]-2-oxoethyl)-2-oxo-2,3,4,7-tetrahydro-1H-azepin-3-yl]naphthalene-2-carboxamide [Homo sapiens]; N-[(3S,5Z)-1-(2-[[(3S)-2-hydroxy-5-oxotetrahydrofuran-3-yl]amino]-2-oxoethyl)-2-oxo-1,2,3,4,7,8-hexahydroazocin-3-yl]isoquinoline-1-carboxamide [Homo sapiens]
IC50: 0.000001 mM for N-[(3S)-1-(2-[[(3S)-2-hydroxy-5-oxotetrahydrofuran-3-yl]amino]-2-oxoethyl)-6-([[(3-methoxyphenyl)carbonyl]amino]methyl)-2-oxo-2,3,4,7-tetrahydro-1H-azepin-3-yl]naphthalene-2-carboxamide [Homo sapiens]; 0.000001 mM for N-[(3S)-1-(2-[[(3S)-2-hydroxy-5-oxotetrahydrofuran-3-yl]amino]-2-oxoethyl)-6-([[(4-methoxyphenyl)carbonyl]amino]methyl)-2-oxo-2,3,4,7-tetrahydro-1H-azepin-3-yl]naphthalene-2-carboxamide [Homo sapiens]; 0.000001 mM for N-((S,Z)-1-((R)-1-((3S)-2-hydroxy-5-oxo-tetrahydrofuran-3-ylamino)-1-oxopropan-2-yl)-2-oxo-2,3,4,7-tetrahydro-1H-azepin-3-yl)-2-naphthamide [Homo sapiens]; 0.000002 mM for N-[(3S)-1-(2-[[(3S)-2-hydroxy-5-oxotetrahydrofuran-3-yl]amino]-2-oxoethyl)-2-oxo-6-[[(phenylcarbonyl)amino]methyl]-2,3,4,7-tetrahydro-1H-azepin-3-yl]naphthalene-2-carboxamide [Homo sapiens]; 0.000002 mM for N-[(3S)-1-(2-[[(3S)-2-hydroxy-5-oxotetrahydrofuran-3-yl]amino]-2-oxoethyl)-6-([[(2-methoxyphenyl)carbonyl]amino]methyl)-2-oxo-2,3,4,7-tetrahydro-1H-azepin-3-yl]naphthalene-2-carboxamide [Homo sapiens]; 0.000003 mM for (3S)-3-[([(4S,7S,10aS)-7-[(isoquinolin-1-ylcarbonyl)amino]-6-oxo-3,4,6,7,10,10a-hexahydro-1H-[1,4]oxazino[4,3-a]azepin-4-yl]carbonyl)amino]-4-oxobutanoic acid [Homo sapiens]; 0.000003 mM for N-[(3S)-1-(2-[[(3S)-2-hydroxy-5-oxotetrahydrofuran-3-yl]amino]-2-oxoethyl)-2-oxo-6-[[(phenylsulfonyl)amino]methyl]-2,3,4,7-tetrahydro-1H-azepin-3-yl]naphthalene-2-carboxamide [Homo sapiens]; 0.000004 mM for (3S)-3-[([(1S,9S)-9-[(isoquinolin-1-ylcarbonyl)amino]-6,10-dioxooctahydro-6H-pyridazino[1,2-a][1,2]diazepin-1-yl]carbonyl)amino]-4-oxobutanoic acid [Homo sapiens]; 0.000004 mM for (3S)-3-[([(3S,6S,9aR)-6-[(isoquinolin-1-ylcarbonyl)amino]-5-oxo-2,3,5,6,9,9a-hexahydro-1H-pyrrolo[1,2-a]azepin-3-yl]carbonyl)amino]-4-oxobutanoic acid [Homo sapiens]; 0.000007 mM for 2,5-dichloro-N-[(3S)-1-(2-[[(3S)-2-hydroxy-5-oxotetrahydrofuran-3-yl]amino]-2-oxoethyl)-2-oxo-2,3,4,7-tetrahydro-1H-azepin-3-yl]benzamide [Homo sapiens]; 0.000008 mM for 3-chloro-N-[(3S)-1-(2-[[(3S)-2-hydroxy-5-oxotetrahydrofuran-3-yl]amino]-2-oxoethyl)-2-oxo-2,3,4,7-tetrahydro-1H-azepin-3-yl]benzamide [Homo sapiens]; 0.000011 mM for N-[(3S)-1-(2-[[(3S)-2-hydroxy-5-oxotetrahydrofuran-3-yl]amino]-2-oxoethyl)-2-oxo-2,3,4,7-tetrahydro-1H-azepin-3-yl]-3-(trifluoromethyl)benzamide [Homo sapiens]; 0.000013 mM for N-((S,Z)-1-((S)-1-((3S)-2-hydroxy-5-oxo-tetrahydrofuran-3-ylamino)-1-oxopropan-2-yl)-2-oxo-2,3,4,7-tetrahydro-1H-azepin-3-yl)-2-naphthamide [Homo sapiens]; 0.000014 mM for N-[(3S)-1-(2-[[(3S)-2-hydroxy-5-oxotetrahydrofuran-3-yl]amino]-2-oxoethyl)-2-oxo-2,3,4,7-tetrahydro-1H-azepin-3-yl]naphthalene-2-carboxamide [Homo sapiens]; 0.000015 mM for 2,5-dichloro-N-[(3S)-1-(2-[[(3S)-2-hydroxy-5-oxotetrahydrofuran-3-yl]amino]-2-oxoethyl)-2-oxo-2,3,4,7-tetrahydro-1H-azepin-3-yl]benzamide [Homo sapiens]; 0.000019 mM for N-[(3S)-1-(2-[[(3S)-2-hydroxy-5-oxotetrahydrofuran-3-yl]amino]-2-oxoethyl)-6-methyl-2-oxo-2,3,4,7-tetrahydro-1H-azepin-3-yl]naphthalene-2-carboxamide [Homo sapiens]; 0.00002 mM for N-[(3S)-1-(2-[[(3S)-2-hydroxy-5-oxotetrahydrofuran-3-yl]amino]-2-oxoethyl)-2-oxo-2,3,4,7-tetrahydro-1H-azepin-3-yl]-1-benzothiophene-2-carboxamide [Homo sapiens]; 0.000022 mM for N-[(3S)-6-(hydroxymethyl)-1-(2-[[(3S)-2-hydroxy-5-oxotetrahydrofuran-3-yl]amino]-2-oxoethyl)-2-oxo-2,3,4,7-tetrahydro-1H-azepin-3-yl]naphthalene-2-carboxamide [Homo sapiens]; 0.000027 mM for N-[(3S)-1-(2-[[(3S)-2-hydroxy-5-oxotetrahydrofuran-3-yl]amino]-2-oxoethyl)-2-oxo-2,3,4,7-tetrahydro-1H-azepin-3-yl]isoquinoline-1-carboxamide [Homo sapiens]; 0.000029 mM for 3-chloro-N-[(3S)-1-(2-[[(3S)-2-hydroxy-5-oxotetrahydrofuran-3-yl]amino]-2-oxoethyl)-2-oxo-2,3,4,7-tetrahydro-1H-azepin-3-yl]benzamide [Homo sapiens]; 0.000053 mM for N-[(3S)-1-(2-[[(3S)-2-hydroxy-5-oxotetrahydrofuran-3-yl]amino]-2-oxoethyl)-2-oxo-2,3,4,7-tetrahydro-1H-azepin-3-yl]-3-methoxybenzamide [Homo sapiens]; 0.000077 mM for N-[(3S,5Z)-1-(2-[[(3S)-2-hydroxy-5-oxotetrahydrofuran-3-yl]amino]-2-oxoethyl)-2-oxo-1,2,3,4,7,8-hexahydroazocin-3-yl]isoquinoline-1-carboxamide [Homo sapiens]
IC50: 0.000168 mM for N-[(3S)-1-(2-[[(3S)-2-hydroxy-5-oxotetrahydrofuran-3-yl]amino]-2-oxoethyl)-2-oxo-2,3,4,7-tetrahydro-1H-azepin-3-yl]benzamide [Homo sapiens]

Soper, D.L.; Sheville, J.; ONeil, S.V.; Wang, Y.; Laufersweiler, M.C.; Oppong, K.A.; Wos, J.A.; Ellis, C.D.; Fancher, A.N.; Lu, W.; Suchanek, M.K.; Wang, R.L.; De, B.; Demuth, T.P. Synthesis and evaluation of novel 1-(2-acylhydrazinocarbonyl)-cycloalkyl carboxamides as interleukin-1beta converting enzyme (ICE) inhibitors (2006), Bioorg. Med. Chem. Lett., 16, 4233-4236.
Organisms: Homo sapiens
Inhibitors (-): 1-([2-[(2,6-dimethoxyphenyl)carbonyl]hydrazino]carbonyl)-N-[(3S)-2-hydroxy-5-oxotetrahydrofuran-3-yl]cyclohexanecarboxamide; N-[(3S)-2-hydroxy-5-oxotetrahydrofuran-3-yl]-1-([2-[(3-methoxyphenyl)carbonyl]hydrazino]carbonyl)cyclohexanecarboxamide; N-[(3S)-2-hydroxy-5-oxotetrahydrofuran-3-yl]-1-([2-[(3-methoxyphenyl)carbonyl]hydrazino]carbonyl)cyclopentanecarboxamide; N-[(3S)-2-hydroxy-5-oxotetrahydrofuran-3-yl]-1-([2-[(3-methylphenyl)carbonyl]hydrazino]carbonyl)cyclohexanecarboxamide; N-[(3S)-2-hydroxy-5-oxotetrahydrofuran-3-yl]-1-([2-[(3-methylphenyl)carbonyl]hydrazino]carbonyl)cyclopentanecarboxamide; N-[(3S)-2-hydroxy-5-oxotetrahydrofuran-3-yl]-1-[[2-(2-methylbenzoyl)hydrazino]carbonyl]cyclobutanecarboxamide; N-[(3S)-2-hydroxy-5-oxotetrahydrofuran-3-yl]-1-[[2-(2-naphthoyl)hydrazino]carbonyl]cyclopropanecarboxamide; N-[(3S)-2-hydroxy-5-oxotetrahydrofuran-3-yl]-1-[[2-(3-methoxybenzoyl)hydrazino]carbonyl]cyclobutanecarboxamide; N-[(3S)-2-hydroxy-5-oxotetrahydrofuran-3-yl]-1-[[2-(3-methylbenzoyl)hydrazino]carbonyl]cyclobutanecarboxamide; N-[(3S)-2-hydroxy-5-oxotetrahydrofuran-3-yl]-1-[[2-(4-methylbenzoyl)hydrazino]carbonyl]cyclobutanecarboxamide; N-[(3S)-2-hydroxy-5-oxotetrahydrofuran-3-yl]-1-[[2-(naphthalen-1-ylcarbonyl)hydrazino]carbonyl]cyclobutanecarboxamide; N-[(3S)-2-hydroxy-5-oxotetrahydrofuran-3-yl]-1-[[2-(naphthalen-1-ylcarbonyl)hydrazino]carbonyl]cyclohexanecarboxamide; N-[(3S)-2-hydroxy-5-oxotetrahydrofuran-3-yl]-1-[[2-(naphthalen-1-ylcarbonyl)hydrazino]carbonyl]cyclopentanecarboxamide; N-[(3S)-2-hydroxy-5-oxotetrahydrofuran-3-yl]-1-[[2-(naphthalen-2-ylcarbonyl)hydrazino]carbonyl]cyclobutanecarboxamide; N-[(3S)-2-hydroxy-5-oxotetrahydrofuran-3-yl]-1-[[2-(naphthalen-2-ylcarbonyl)hydrazino]carbonyl]cyclohexanecarboxamide; N-[(3S)-2-hydroxy-5-oxotetrahydrofuran-3-yl]-1-[[2-(naphthalen-2-ylcarbonyl)hydrazino]carbonyl]cyclopentanecarboxamide; N-[(3S)-2-hydroxy-5-oxotetrahydrofuran-3-yl]-2-([2-[(3-methylphenyl)carbonyl]hydrazino]carbonyl)-2,3-dihydro-1H-indene-2-carboxamide; N-[(3S)-2-hydroxy-5-oxotetrahydrofuran-3-yl]-2-[[2-(naphthalen-1-ylcarbonyl)hydrazino]carbonyl]-2,3-dihydro-1H-indene-2-carboxamide; N-[(3S)-2-hydroxy-5-oxotetrahydrofuran-3-yl]-2-[[2-(naphthalen-2-ylcarbonyl)hydrazino]carbonyl]-2,3-dihydro-1H-indene-2-carboxamide; pralnacasan
IC50: 0.0000036 mM for pralnacasan; 0.00003 mM for N-[(3S)-2-hydroxy-5-oxotetrahydrofuran-3-yl]-2-[[2-(naphthalen-2-ylcarbonyl)hydrazino]carbonyl]-2,3-dihydro-1H-indene-2-carboxamide; 0.00004 mM for N-[(3S)-2-hydroxy-5-oxotetrahydrofuran-3-yl]-2-[[2-(naphthalen-1-ylcarbonyl)hydrazino]carbonyl]-2,3-dihydro-1H-indene-2-carboxamide; 0.00005 mM for N-[(3S)-2-hydroxy-5-oxotetrahydrofuran-3-yl]-1-[[2-(naphthalen-1-ylcarbonyl)hydrazino]carbonyl]cyclobutanecarboxamide; 0.00005 mM for N-[(3S)-2-hydroxy-5-oxotetrahydrofuran-3-yl]-1-[[2-(naphthalen-1-ylcarbonyl)hydrazino]carbonyl]cyclohexanecarboxamide; 0.00009 mM for N-[(3S)-2-hydroxy-5-oxotetrahydrofuran-3-yl]-1-[[2-(naphthalen-2-ylcarbonyl)hydrazino]carbonyl]cyclohexanecarboxamide; 0.00015 mM for N-[(3S)-2-hydroxy-5-oxotetrahydrofuran-3-yl]-1-[[2-(3-methylbenzoyl)hydrazino]carbonyl]cyclobutanecarboxamide; 0.00015 mM for N-[(3S)-2-hydroxy-5-oxotetrahydrofuran-3-yl]-1-[[2-(naphthalen-2-ylcarbonyl)hydrazino]carbonyl]cyclopentanecarboxamide; 0.0002 mM for N-[(3S)-2-hydroxy-5-oxotetrahydrofuran-3-yl]-1-([2-[(3-methoxyphenyl)carbonyl]hydrazino]carbonyl)cyclopentanecarboxamide; 0.00024 mM for N-[(3S)-2-hydroxy-5-oxotetrahydrofuran-3-yl]-1-([2-[(3-methoxyphenyl)carbonyl]hydrazino]carbonyl)cyclohexanecarboxamide; 0.00024 mM for N-[(3S)-2-hydroxy-5-oxotetrahydrofuran-3-yl]-1-[[2-(naphthalen-2-ylcarbonyl)hydrazino]carbonyl]cyclobutanecarboxamide; 0.00026 mM for N-[(3S)-2-hydroxy-5-oxotetrahydrofuran-3-yl]-1-[[2-(3-methoxybenzoyl)hydrazino]carbonyl]cyclobutanecarboxamide; 0.00031 mM for N-[(3S)-2-hydroxy-5-oxotetrahydrofuran-3-yl]-1-[[2-(2-methylbenzoyl)hydrazino]carbonyl]cyclobutanecarboxamide; 0.0004 mM for N-[(3S)-2-hydroxy-5-oxotetrahydrofuran-3-yl]-1-[[2-(naphthalen-1-ylcarbonyl)hydrazino]carbonyl]cyclopentanecarboxamide; 0.00043 mM for N-[(3S)-2-hydroxy-5-oxotetrahydrofuran-3-yl]-1-([2-[(3-methylphenyl)carbonyl]hydrazino]carbonyl)cyclohexanecarboxamide; 0.00043 mM for N-[(3S)-2-hydroxy-5-oxotetrahydrofuran-3-yl]-2-([2-[(3-methylphenyl)carbonyl]hydrazino]carbonyl)-2,3-dihydro-1H-indene-2-carboxamide; 0.00049 mM for N-[(3S)-2-hydroxy-5-oxotetrahydrofuran-3-yl]-1-([2-[(3-methylphenyl)carbonyl]hydrazino]carbonyl)cyclopentanecarboxamide; 0.00058 mM for N-[(3S)-2-hydroxy-5-oxotetrahydrofuran-3-yl]-1-[[2-(4-methylbenzoyl)hydrazino]carbonyl]cyclobutanecarboxamide; 0.0007 mM for 1-([2-[(2,6-dimethoxyphenyl)carbonyl]hydrazino]carbonyl)-N-[(3S)-2-hydroxy-5-oxotetrahydrofuran-3-yl]cyclohexanecarboxamide; 0.0029 mM for N-[(3S)-2-hydroxy-5-oxotetrahydrofuran-3-yl]-1-[[2-(2-naphthoyl)hydrazino]carbonyl]cyclopropanecarboxamide
Source tissue: THP-1 cell

Ellis, C.D.; Oppong, K.A.; Laufersweiler, M.C.; ONeil, S.V.; Soper, D.L.; Wang, Y.; Wos, J.A.; Fancher, A.N.; Lu, W.; Suchanek, M.K.; Wang, R.L.; De, B.; Demuth, T.P. Synthesis and evaluation of thiazepines as interleukin-1beta converting enzyme (ICE) inhibitors (2006), Bioorg. Med. Chem. Lett., 16, 4728-4732.
Organisms: Homo sapiens
Inhibitors (-): (1S,9S)-N-[(3S)-2-hydroxy-5-oxotetrahydrofuran-3-yl]-9-[(isoquinolin-1-ylcarbonyl)amino]-6,10-dioxooctahydro-6H-pyridazino[1,2-a][1,2]diazepine-1-carboxamide (good selectivity against the related enzymes caspase-3 and caspase-8); N-[(6R)-4-(2-[[(3S)-2-hydroxy-5-oxotetrahydrofuran-3-yl]amino]-2-oxoethyl)-1,1-dioxido-5-oxo-1,4-thiazepan-6-yl]-1-benzothiophene-2-carboxamide (good selectivity against the related enzymes caspase-3 and caspase-8); N-[(6R)-4-(2-[[(3S)-2-hydroxy-5-oxotetrahydrofuran-3-yl]amino]-2-oxoethyl)-1,1-dioxido-5-oxo-1,4-thiazepan-6-yl]benzamide (good selectivity against the related enzymes caspase-3 and caspase-8); N-[(6R)-4-(2-[[(3S)-2-hydroxy-5-oxotetrahydrofuran-3-yl]amino]-2-oxoethyl)-1,1-dioxido-5-oxo-1,4-thiazepan-6-yl]isoquinoline-1-carboxamide (good selectivity against the related enzymes caspase-3 and caspase-8); N-[(6R)-4-(2-[[(3S)-2-hydroxy-5-oxotetrahydrofuran-3-yl]amino]-2-oxoethyl)-1,1-dioxido-5-oxo-1,4-thiazepan-6-yl]naphthalene-2-carboxamide (good selectivity against the related enzymes caspase-3 and caspase-8); N-[(6R)-4-(2-[[(3S)-2-hydroxy-5-oxotetrahydrofuran-3-yl]amino]-2-oxoethyl)-5-oxo-1,4-thiazepan-6-yl]-1-benzothiophene-2-carboxamide (good selectivity against the related enzymes caspase-3 and caspase-8); N-[(6R)-4-(2-[[(3S)-2-hydroxy-5-oxotetrahydrofuran-3-yl]amino]-2-oxoethyl)-5-oxo-1,4-thiazepan-6-yl]-3-(trifluoromethyl)benzamide (good selectivity against the related enzymes caspase-3 and caspase-8); N-[(6R)-4-(2-[[(3S)-2-hydroxy-5-oxotetrahydrofuran-3-yl]amino]-2-oxoethyl)-5-oxo-1,4-thiazepan-6-yl]benzamide (good selectivity against the related enzymes caspase-3 and caspase-8); N-[(6R)-4-(2-[[(3S)-2-hydroxy-5-oxotetrahydrofuran-3-yl]amino]-2-oxoethyl)-5-oxo-1,4-thiazepan-6-yl]isoquinoline-1-carboxamide (good selectivity against the related enzymes caspase-3 and caspase-8); N-[(6R)-4-(2-[[(3S)-2-hydroxy-5-oxotetrahydrofuran-3-yl]amino]-2-oxoethyl)-5-oxo-1,4-thiazepan-6-yl]naphthalene-2-carboxamide (good selectivity against the related enzymes caspase-3 and caspase-8)
IC50: 0.0000036 mM for (1S,9S)-N-[(3S)-2-hydroxy-5-oxotetrahydrofuran-3-yl]-9-[(isoquinolin-1-ylcarbonyl)amino]-6,10-dioxooctahydro-6H-pyridazino[1,2-a][1,2]diazepine-1-carboxamide (good selectivity against the related enzymes caspase-3 and caspase-8); 0.00003 mM for N-[(6R)-4-(2-[[(3S)-2-hydroxy-5-oxotetrahydrofuran-3-yl]amino]-2-oxoethyl)-5-oxo-1,4-thiazepan-6-yl]naphthalene-2-carboxamide (good selectivity against the related enzymes caspase-3 and caspase-8); 0.00007 mM for N-[(6R)-4-(2-[[(3S)-2-hydroxy-5-oxotetrahydrofuran-3-yl]amino]-2-oxoethyl)-5-oxo-1,4-thiazepan-6-yl]isoquinoline-1-carboxamide (good selectivity against the related enzymes caspase-3 and caspase-8); 0.00008 mM for N-[(6R)-4-(2-[[(3S)-2-hydroxy-5-oxotetrahydrofuran-3-yl]amino]-2-oxoethyl)-5-oxo-1,4-thiazepan-6-yl]-1-benzothiophene-2-carboxamide (good selectivity against the related enzymes caspase-3 and caspase-8); 0.00013 mM for N-[(6R)-4-(2-[[(3S)-2-hydroxy-5-oxotetrahydrofuran-3-yl]amino]-2-oxoethyl)-1,1-dioxido-5-oxo-1,4-thiazepan-6-yl]isoquinoline-1-carboxamide (good selectivity against the related enzymes caspase-3 and caspase-8); 0.00015 mM for N-[(6R)-4-(2-[[(3S)-2-hydroxy-5-oxotetrahydrofuran-3-yl]amino]-2-oxoethyl)-1,1-dioxido-5-oxo-1,4-thiazepan-6-yl]naphthalene-2-carboxamide (good selectivity against the related enzymes caspase-3 and caspase-8); 0.00032 mM for N-[(6R)-4-(2-[[(3S)-2-hydroxy-5-oxotetrahydrofuran-3-yl]amino]-2-oxoethyl)-1,1-dioxido-5-oxo-1,4-thiazepan-6-yl]-1-benzothiophene-2-carboxamide (good selectivity against the related enzymes caspase-3 and caspase-8); 0.00035 mM for N-[(6R)-4-(2-[[(3S)-2-hydroxy-5-oxotetrahydrofuran-3-yl]amino]-2-oxoethyl)-5-oxo-1,4-thiazepan-6-yl]benzamide (good selectivity against the related enzymes caspase-3 and caspase-8); 0.0023 mM for N-[(6R)-4-(2-[[(3S)-2-hydroxy-5-oxotetrahydrofuran-3-yl]amino]-2-oxoethyl)-1,1-dioxido-5-oxo-1,4-thiazepan-6-yl]benzamide (good selectivity against the related enzymes caspase-3 and caspase-8); 9 mM for N-[(6R)-4-(2-[[(3S)-2-hydroxy-5-oxotetrahydrofuran-3-yl]amino]-2-oxoethyl)-5-oxo-1,4-thiazepan-6-yl]-3-(trifluoromethyl)benzamide (good selectivity against the related enzymes caspase-3 and caspase-8)
Names used: ICE; interleukin-1beta converting enzyme

Gurcel, L.; Abrami, L.; Girardin, S.; Tschopp, J.; van der Goot, F.G. Caspase-1 activation of lipid metabolic pathways in response to bacterial pore-forming toxins promotes cell survival (2006), Cell, 126, 1135-1145.
Organisms: Homo sapiens
Natural substrates and products: caspase-1 activation of lipid metabolic pathways in response to bacterial pore-forming toxins promotes cell survival
Source tissue: fibroblast

Keller, M.; Rueegg, A.; Werner, S.; Beer, H.D. Active caspase-1 is a regulator of unconventional protein secretion (2008), Cell, 132, 818-831.
Organisms: Homo sapiens, Mus musculus
Natural substrates and products: caspase-1 is involved in ER/Golgi-independent protein secretion. Caspase-1 activation by the inflammasome is directly linked to IL-1a secretion from activated macrophages and UV-irradiated keratinocytes. Secretion of FGF-2 also depends on caspase-1 expression and activity. Both proteins bind to caspase-1, suggesting a role of the protease as a carrier in an ER/Golgi-independent protein secretion pathway. Secretion of caspase-1 itself requires enzymatic activity, and caspase-1 inhibition therefore prevents secretion of its binding proteins [Mus musculus, Homo sapiens]
Source tissue: keratinocyte [Homo sapiens]; macrophage [Mus musculus]

Muehlbauer, S.M.; Evering, T.H.; Bonuccelli, G.; Squires, R.C.; Ashton, A.W.; Porcelli, S.A.; Lisanti, M.P.; Brojatsch, J. Anthrax lethal toxin kills macrophages in a strain-specific manner by apoptosis or caspase-1-mediated necrosis (2007), Cell Cycle, 6, 758-766.
Organisms: Mus musculus
Natural substrates and products: caspase-1-mediated macrophage necrosis is the source of the cytokine storm and rapid disease progression in anthrax lethal toxin-treated BALB/c mice
Inhibitors (-): acetyl-Tyr-Val-Ala-Asp-chloromethylketone; benzyloxycarbonyl-Val-Ala-Asp-fluoromethylketone; butyloxycarbonyl-Asp-chloromethylketone; butyloxycarbonyl-Asp-fluoromethylketone
Source tissue: macrophage (caspase-1-mediated macrophage necrosis is the source of the cytokine storm and rapid disease progression in anthrax lethal toxin-treated BALB/c mice)

Fink, S.L.; Cookson, B.T. Caspase-1-dependent pore formation during pyroptosis leads to osmotic lysis of infected host macrophages (2006), Cell. Microbiol., 8, 1812-1825.
Organisms: Mus musculus
Source tissue: J-774A.1 cell (Salmonella enterica serovar typhimurium invades host macrophages and induces a unique caspase-1-dependent pathway of cell death termed pyroptosis, which is activated during bacterial infection in vivo. DNA cleavage during pyroptosis results from caspase-1-stimulated nuclease activity. Membrane pores between 1.1 and 2.4 nm in diameter form during pyroptosis of host cells and cause swelling and osmotic lysis. Pore formation requires host cell actin cytoskeleton rearrangements and caspase-1 activity, as well as the bacterial type III secretion system)

Merkle, S.; Frantz, S.; Schoen, M.P.; Bauersachs, J.; Buitrago, M.; Frost, R.J.; Schmitteckert, E.M.; Lohse, M.J.; Engelhardt, S. A role for caspase-1 in heart failure (2007), Circ. Res., 100, 645-653.
Organisms: Mus musculus
Natural substrates and products: functional role for caspase-1-mediated myocardial apoptosis contributing to the progression of heart failure
Source tissue: cardiomyocyte (functional role for caspase-1-mediated myocardial apoptosis contributing to the progression of heart failure)

Vincent, J.A.; Mohr, S. Inhibition of caspase-1/interleukin-1beta signaling prevents degeneration of retinal capillaries in diabetes and galactosemia (2007), Diabetes, 56, 224-230.
Organisms: Mus musculus
Inhibitors (-): minocycline; tetracycline
Application: medicine (the caspase-1/IL-1beta signaling pathway plays an important role in diabetes-induced retinal pathology, and its inhibition might represent a new strategy to inhibit capillary degeneration in diabetic retinopathy)

Adlbrecht, C.; Hoetzenecker, K.; Posch, M.; Steiner, S.; Kopp, C.; Hacker, S.; Auer, J.; Horvath, R.; Moser, B.; Roth, G.; Wolner, E.; Lang, I.M.; Ankersmit, H.J. Elevated levels of interleukin-1beta-converting enzyme and caspase-cleaved cytokeratin-18 in acute myocardial infarction (2007), Eur. J. Clin. Invest., 37, 372-380.
Organisms: Homo sapiens
Source tissue: blood (acute coronary syndromes is related to increased concentration of systemic soluble ICE. Patients with myocardial infarction demonstrate heightened systemic levels of ICE as compared to patients with stable angina and patients with unstable angina)
Names used: ICE

Li, J.; Yin, H.L.; Yuan, J. Flightless-I regulates proinflammatory caspases by selectively modulating intracellular localization and caspase activity (2008), J. Cell Biol., 181, 321-333.
Organisms: Mus musculus
Inhibitors (-): flightless-I (inhibits caspase-1 as a pseudosubstrate. Flightless-I might function as an inhibitor of caspase-1 in living cells through a mechanism similar to that of CrmA)

Brough, D.; Rothwell, N.J. Caspase-1-dependent processing of pro-interleukin-1beta is cytosolic and precedes cell death (2007), J. Cell Sci., 120, 772-781.
Organisms: Mus musculus
Natural substrates and products: pre-interleukin-1beta + H2O -> interleukin-1beta + ? (caspase-1-dependent processing of pro-interleukin-1beta can occur in the cytosol following activation of P2X7-receptor. Structural changes preceding cell death, occurring after caspase-1 activation, promote the cellular release of interleukin-1beta)
Substrates and products: pre-interleukin-1beta + H2O -> interleukin-1beta + ?
Localisation: cytosol
Source tissue: macrophage

Galle, M.; Schotte, P.; Haegman, M.; Wullaert, A.; Yang, H.J.; Jin, S.; Beyaert, R. The Pseudomonas aeruginosa Type III secretion system plays a dual role in the regulation of caspase-1 mediated IL-1beta maturation (2008), J. Cell. Mol. Med., 12, 1767-1776.
Organisms: Mus musculus
Natural substrates and products: pre-interleukin-1beta + H2O -> interleukin-1beta + ? (caspase-1 mediated maturation and secretion of IL-1beta needs a translocation competent T3SS and flagellin, but not the type III effector proteins ExoS, ExoT and ExoY. ExoS negatively regulates the Pseudomonas aeruginosa induced IL-1beta maturation by a mechanism that is dependent on its ADP ribosyltransferase activity)
Substrates and products: pre-interleukin-1beta + H2O -> interleukin-1beta + ?
Source tissue: macrophage

Cuesta, N.; Nhu, Q.M.; Zudaire, E.; Polumuri, S.; Cuttitta, F.; Vogel, S.N. IFN regulatory factor-2 regulates macrophage apoptosis through a STAT1/3- and caspase-1-dependent mechanism (2007), J. Immunol., 178, 3602-3611.
Organisms: Mus musculus
Natural substrates and products: IRF-2 acts as a transcriptional repressor of Casp1. Absence of IRF-2 renders macrophages more sensitive to apoptotic stimuli in a caspase-1-dependent process
Source tissue: macrophage (IFN regulatory factor IRF-2(-/-) macrophages exhibit increased basal and gliotoxin-induced caspase-1 mRNA expression and enhanced caspase-1 activity)

Pedra, J.H.; Sutterwala, F.S.; Sukumaran, B.; Ogura, Y.; Qian, F.; Montgomery, R.R.; Flavell, R.A.; Fikrig, E. ASC/PYCARD and caspase-1 regulate the IL-18/IFN-gamma axis during Anaplasma phagocytophilum infection (2007), J. Immunol., 179, 4783-4791.
Organisms: Mus musculus
Natural substrates and products: caspase-1 is critical for IFN-gamma-mediated control of Anaplasma phagocytophilum infection
Source tissue: blood

Johansen, C.; Moeller, K.; Kragballe, K.; Iversen, L. The activity of caspase-1 is increased in lesional psoriatic epidermis (2007), J. Invest. Dermatol., 127, 2857-2864.
Organisms: Homo sapiens
Natural substrates and products: anisomycin-induced activation of preformed pro-interleukin-18 is mediated by a p38 MAPK/caspase-1-dependent mechanism, whereas anisomycin-induced new synthesis of pro-interleukin-18 mRNA is mediated through p38 MAPK-dependent but caspase-1 independent mechanism
Substrates and products: Trp-Glu-His-Asp-p-nitroanilide + H2O -> Trp-Glu-His-Asp + p-nitroaniline
Source tissue: keratinocyte; skin (caspase-1 is increased in lesional psoriatic skin capared with non-lesional psoriatic skin)

Lu, C.; Wang, Y.; Furukawa, K.; Fu, W.; Ouyang, X.; Mattson, M.P. Evidence that caspase-1 is a negative regulator of AMPA receptor-mediated long-term potentiation at hippocampal synapses (2006), J. Neurochem., 97, 1104-1110.
Organisms: Rattus norvegicus
Protein: Sprague Dawley
Natural substrates and products: caspase-1 is a negative regulator of AMPA receptor-mediated long-term potentiation at hippocampal synapses
Source tissue: neuron (hippocampal)

Schroeder, G.N.; Jann, N.J.; Hilbi, H. Intracellular type III secretion by cytoplasmic Shigella flexneri promotes caspase-1-dependent macrophage cell death (2007), Microbiology, 153, 2862-2876.
Organisms: Mus musculus
Source tissue: macrophage (the Gram-negative bacterium Shigella flexneri triggers pro-inflammatory apoptotic cell death in macrophages, which is crucial for the onset of an acute inflammatory diarrhoea termed bacillary dysentery. The Mxi-Spa type III secretion system promotes bacterial uptake and escape into the cytoplasm, where, dependent on the translocator/effector protein IpaB, caspase-1 and its substrate IL-1b are activated)

Yang, D.; Chai, L.; Wang, J.; Zhao, X. Molecular cloning and characterization of Hearm caspase-1 from Helicoverpa armigera (2007), Mol. Biol. Rep., 35, 405-412.
Organisms: Helicoverpa armigera
Protein: A9Q0J3
Source tissue: embryo; fat body; hemocyte (of feeding and wandering larvae. Expression of Hearm caspase-1 in the haemocytes appears to be correlated with the pulse of ecdysone, and it is up-regulated by ecdysone agonist RH-2485, implying that Hearm caspase-1 activation is regulated by ecdysone); midgut
Names used: H.a.CASP1; hearm caspase-1

Juettler, E.; Bonmann, E.; Spranger, M.; Kolb-Bachofen, V.; Suschek, C.V. A novel role of interleukin-1-converting enzyme in cytokine-mediated inducible nitric oxide synthase gene expression: Implications for neuroinflammatory diseases (2007), Mol. Cell. Neurosci., 34, 612-620.
Organisms: Rattus norvegicus
Natural substrates and products: in brain microvascular endothelial cells and in astrocytes expression and activity of inducible nitric axide synthase exclusively depends on the endogenous availability of bioactive interleukin-1beta as inhibition of ICE activity significantly decreases promoter activity of inducible nitric axide synthase, expression and enzyme activity
Source tissue: astrocyte; brain microvascular endothelial cell
Application: medicine (ICE activity is a possible target for fighting excessive inflammatory conditions)
Names used: ICE; interleukin-1-converting enzyme